A drug

[Properties]
  Formula: (C29H32O7S)2. H2O
  Exact mass: 1066.3843
  Mol weight: 1067.27

[Efficacy]
  Antidiabetic, Hypoglycemic, Free fatty acid receptor 1 (GPR40) agonist

[Targets]
  FFAR1

Name of this drug: Fasiglifam hydrate (JAN)
KEGG drug D10567
Also called: Fasiglifam hemihydrate

[Classification]
  Target-based classification of drugs > G Protein-coupled receptors > Rhodopsin family > Free fatty acid > FFAR1

[Comment]
  Chemical structure group: DG01681

[Cross-references]
  CAS: 1374598-80-7
  PubChem: 254741529
